# Rho-type GTPase-activating protein 2 (RGA2, UniProt Q06407)

Organism: Saccharomyces cerevisiae S288C

## Regulation
Rho-type GTPase-activating protein 2 inhibits (-) Cell division control protein 42

## Function
GTPase-activating protein for polarity-establishment protein Cdc42p; implicated in control of septin organization, pheromone response, and haploid invasive growth; regulated by Pho85p and Cdc28p; RGA2 has a paralog, RGA1, that arose from the whole genome duplication. - SGD